One subsystem of iCstr1054FB23 (BioModels MODEL2304270001), a genome-scale metabolic model of Corynebacterium striatum: 9 reactions and 9 genes.

1. Deoxyribokinase, EC 2.7.1.15
   ATP + Deoxyribose -> 2-Deoxy-D-ribose 5-phosphate + ADP + H+  (default)
   Genes: I6I11_03440

2. Deoxyribose-phosphate aldolase, EC 4.1.2.4
   2-Deoxy-D-ribose 5-phosphate -> Acetaldehyde + Glyceraldehyde 3-phosphate  (default)
   Genes: I6I11_05165

3. Transaldolase, EC 2.2.1.2
   Glyceraldehyde 3-phosphate + Sedoheptulose 7-phosphate <-> D-Erythrose 4-phosphate + D-Fructose 6-phosphate  (default)
   Genes: I6I11_02225

4. Transketolase, EC 2.2.1.1
   D-Erythrose 4-phosphate + D-Xylulose 5-phosphate <-> D-Fructose 6-phosphate + Glyceraldehyde 3-phosphate  (default)
   Genes: I6I11_02230

5. Glycerate kinase, EC 2.7.1.165, 2.7.1.31
   ATP + (R)-Glycerate -> D-Glycerate 2-phosphate + ADP + H+  (default)
   Genes: I6I11_03425 or I6I11_04390

6. Gluconokinase, EC 2.7.1.12
   ATP + D-Gluconate <-> 6-Phospho-D-gluconate + ADP + H+  (default)

7. Phosphogluconate dehydrogenase, EC 1.1.1.351, 1.1.1.44
   6-Phospho-D-gluconate + NADP+ -> CO2 + NADPH + D-Ribulose 5-phosphate  (default)
   Genes: I6I11_02610

8. Ribulose 5-phosphate 3-epimerase, EC 5.1.3.1
   D-Ribulose 5-phosphate <-> D-Xylulose 5-phosphate  (default)
   Genes: I6I11_02140

9. 6-phosphogluconolactonase, EC 3.1.1.31
   6-phospho-D-glucono-1,5-lactone + H2O -> 6-Phospho-D-gluconate + H+  (default)
   Genes: I6I11_02210

Genes: I6I11_03440, I6I11_05165, I6I11_03425, I6I11_04390, I6I11_02610, I6I11_02210, I6I11_02140, I6I11_02225, I6I11_02230

Subsystem: Pentose phosphate pathway